Proposed scheme to describe how  are interconnected with Ca2+-pH signaling components in polar growing cells
ROS Regulation of Polar Growth in Plant Cells. Silvina Mangano, et al. Plant Physiol. 2016 Jul;171(3):1593-1605. PMC4936551, F1

Proposed scheme to describe how are interconnected with Ca2+-pH signaling components in polar growing cells. A, Ca2+ ions are taken up by the cell from external sources or stored in the cell wall and released by changes in controlled mainly by plasma membrane AHA. In addition, Ca2+ can be stored in subcellular compartments (e.g. vacuoles and -Golgi) and released into the cytosol. Still poorly characterized, plasma membrane s transport free Ca2+ ions from the apoplast into the cytoplasm (). To maintain physiologically low concentrations of , ACAs transport Ca2+ ions back to the apoplast. In addition, the H+/Ca2+ antiporter activity of CAX translocates Ca2+ back to the apoplast and, simultaneously, imports H+ into the cytoplasm. production is catalyzed by the NOX proteins, NOXC and RTH5 (in maize) in root hairs and NOXH/NOXJ in pollen tubes. These NOX proteins are regulated by complex partners, including Ca2+ ions, ROPs, and kinases. NOX produces apoplastic ion superoxide (O2−), which mostly is converted by superoxide dismutases (SODs) to . In root cells, the CrRLK1L kinase FER, which contains a malectin-like extracellular domain, binds to RALF1 and inhibits growth. In growing root hairs, FER forms a complex with the guanine nucleotide-exchange factor ROP-GEF1, and possibly with other ROP-GEFs (such as ROP-GEF4 or ROP-GEF10), to recruit and then activate the plant RHO GTPase ROP2. In pollen tubes, ANX1 and ANX2 are the CrRLK1L proteins that regulate -linked cell growth. In addition, pollen tube guidance to the ovule relies on two groups of Leu-rich receptor-like kinases (MDS1-MIK1/2 and PRK6) binding to the Cys-rich peptide LURE1 (see text for details) and downstream ROPGEFs (ROPGEF8, ROPGEF9, ROPGEF12, and ROPGEF13) and ROP1 (at least demonstrated for PRK6). Then, ROP1 possibly targets the N-terminal domain of NOXH/NOXJ to trigger production. In root hairs, spatially active ROP2 triggers production, since it is able to bind directly to the N terminus of NOXC and enhance its enzymatic activity. Auxin (as indole acetic acid [IAA]) enhances ROP2 activity to generate by triggering NOXC activation. B, In root hairs, high auxin levels (IAA), possibly attained through the activation of unknown ARF proteins, up-regulate the expression of the transcription factor basic helix-loop-helix RSL4 (in addition to activating ROP2) and promote production. It is proposed here that RSL4 controls (directly or indirectly) the transcription of NOXC/RTH5 and NOXH/NOXJ as well as secreted type III peroxidases (PER) in root hairs. By contrast, high levels of act as a repressor of RSL4 expression. High concentrations of enhance or reduce the stiffness of the cell wall, thereby either promoting or restricting cellular extension. PER uses as an oxidant to convert cell wall phenolic compounds and structural proteins into free radicals that can subsequently come together to form covalent linkages (in the peroxidative cycle), thus restricting growth. Also, and oxygen (O2) can be used to generate hydroxyl radicals (in the hydroxylic cycle), including , which mediates the nonenzymatic cleavage of polysaccharides. This would induce transient relaxation of the cell wall, allowing tip growth. also could promote Ca2+ transport by triggering the activation of s () by unknown mechanisms, possibly in the apoplast, cytoplasm, or on both sides. Not all remains in the apoplast, since some of the may be transported back to the cytoplasm by aquaporins (plasma membrane intrinsic proteins [PIPs]) and trigger a signal cascade response (e.g. OXI1-mediated MAPK cascade). OXI1, an AGC2 kinase, could activate MARIS (MRI), a receptor-like cytoplasmic kinase present in growing root hairs and pollen tubes. MRI would be a downstream component of FER in root hairs and of ANX1/ANX2 in pollen tubes. Other root hair-specific AGC kinases in the VIII subfamily are IRE and AGC2-1. Solid arrows indicate a signaling pathway, a downstream step, or transport across the plasma membrane; solid lines indicate a close relationship between proteins or ions. P, Phosphorylated site; pm, plasma membrane; pt, pollen tubes; rh, root hairs.

Automatic matches of the figure's words to Homo sapiens gene names (unchecked): AGPS, TH, HPT, FER
